Reaction: FMNH2 (MNXM1107623) + 2-C-methyl-D-erythritol 2,4-cyclic diphosphate (MNXM1168) + H(+) (MNXM1) = FMN (MNXM1364147) + (2E)-4-hydroxy-3-methylbut-2-enyl diphosphate (MNXM1370498) + H2O (WATER)
Mass and charge balanced.
Compounds:
- FMNH2 (MNXM1107623; chebi:57618), C17H21N4O9P, charge -2, SMILES CC1=C(C)C=C2C(=C1)NC1=C(NC(=O)NC1=O)N2C[C@H](O)[C@H](O)[C@H](O)COP(=O)([O-])[O-]
- 2-C-methyl-D-erythritol 2,4-cyclic diphosphate (MNXM1168; chebi:58483), C5H10O9P2, charge -2, SMILES C[C@@]1(CO)OP(=O)([O-])OP(=O)([O-])OC[C@H]1O
- H(+) (MNXM1; mnx:PROTON), H, charge 1, SMILES [H+]
- FMN (MNXM1364147; chebi:17621), C17H21N4O9P, charge 0, SMILES CC1=C(C)C=C2C(=C1)N=C1C(=O)NC(=O)N=C1N2C[C@H](O)[C@H](O)[C@H](O)COP(=O)(O)O
- (2E)-4-hydroxy-3-methylbut-2-enyl diphosphate (MNXM1370498; chebi:128753), C5H9O8P2, charge -3, SMILES C/C(=C\COP(=O)([O-])OP(=O)([O-])[O-])CO
- H2O (WATER; mnx:WATER), H2O, charge 0, SMILES [H]O[H]

The same reaction in each source database:
- MetaCyc: (E)-4-hydroxy-3-methylbut-2-en-1-yl diphosphate + an oxidized flavodoxin + H2O + H+ <= 2-C-methyl-D-erythritol-2,4-cyclodiphosphate + a reduced flavodoxin

Names: (E)-4-hydroxy-3-methylbut-2-enyl-diphosphate synthase (flavodoxin)
EC numbers: 1.17.7.3 ((E)-4-hydroxy-3-methylbut-2-enyl-diphosphate synthase (flavodoxin))
Source identifiers: MetaCyc RXN-15878
MetaNetX MNXR192290
